Pathway figure: Site-Selective Cross-Coupling of Polyhalogenated Arenes and Heteroarenes with Identical Halogen Groups
Paper: PMC9616176
